EC 7.2.2.12: P-type Zn2+ transporter (BRENDA) (part 3 of 3)

Protein in Agrobacterium tumefaciens: studied in [Chaoprasid 2015]
Function in Agrobacterium tumefaciens: physiological function (transporter zntA and regulator zntR mutants are highly sensitive to CdCl2 and ZnCl2, and to a lesser extent to CoCl2. The inactivation of zntA increases the accumulation of intracellular cadmium and zinc, and confers hyperresistance to H2O2. The loss of either the zntA or zntR gene does not affect the virulence of Agrobacterium tumefaciens in Nicotiana benthamiana) [Chaoprasid 2015]
Expression in Agrobacterium tumefaciens: up-regulated (expression of the zntA gene is inducible by CdCl2, ZnCl2 and CoCl2, of which CdCl2 is the most potent inducer. The metal-induced expression of zntA is controlled by the MerR-like regulator ZntR) [Chaoprasid 2015]
Names used in Agrobacterium tumefaciens: ZntA [Chaoprasid 2015]

Protein in Proteus mirabilis: studied in [Rensing 1998b]
Substrates and products in Proteus mirabilis: ATP + H2O + Zn2+/in -> ADP + phosphate + Zn2+/out [Rensing 1998b]
Cloning in Proteus mirabilis: expression in Escherichia coli [Rensing 1998b]

Protein in Pseudomonas putida: studied in [Choudhury 2001]
Natural substrates and products in Pseudomonas putida: The enzyme mediates active extrusion of Zn2+, which occurred during the exponential phase of growth. The effluxed Zn2+ are not ejected out of the cell but stored in the outer membrane and periplasm. [Choudhury 2001]
Inhibitors (-) in Pseudomonas putida: vanadate (An inhibition of 30% of the total ATPase activity by 0.05 mM vanadate confirms the involvement of a P-type ATPase in the management of Zn2+.) [Choudhury 2001]

Protein in Escherichia coli K12: zntA (P37617) (cf. EC 7.2.2.21) [Roberts 2020]
Natural substrates and products in Escherichia coli K12: ATP + H2O + Zn2+[side 1] -> ADP + phosphate + Zn2+[side 2] [Roberts 2020]
Substrates and products in Escherichia coli K12: ATP + H2O + Pb2+[side 1] -> ADP + phosphate + Pb2+[side 2] [Roberts 2020]

Protein in Thermus thermophilus HB27 / ATCC BAA-163 / DSM 7039: studied in [Schurig-Briccio 2012]
Substrates and products in Thermus thermophilus HB27 / ATCC BAA-163 / DSM 7039: ATP + H2O + Zn2+/in -> ADP + phosphate + Zn2+/out [Schurig-Briccio 2012]

Protein in Shigella sonnei Ss046: zntA (Q3YW59) [Ravishankar 2018, Longhin 2018]
Natural substrates and products in Shigella sonnei Ss046: ATP + H2O + Zn2+[side 1] -> ADP + phosphate + Zn2+[side 2] [Ravishankar 2018, Longhin 2018]

Protein in Cupriavidus metallidurans ATCC 43123: zntA (Q1LEH0) [Schulz 2021]
Natural substrates and products in Cupriavidus metallidurans ATCC 43123: ATP + H2O + Cd2+[side 1] -> ADP + phosphate + Cd2+[side 2] [Schulz 2021]

Protein in Klebsiella pneumoniae AJ218: studied in [Maunders 2022]
Natural substrates and products in Klebsiella pneumoniae AJ218: ATP + H2O + Zn2+[side 1] -> ADP + phosphate + Zn2+[side 2] [Maunders 2022]

Protein in Escherichia coli BW25113: studied in [Wang 2012]

Protein in Agrobacterium tumefaciens C58 / ATCC 33970: studied in [Chaoprasid 2015]

References:
[Rensing 1998b] Rensing, C.; Mitra, B.; Rosen, B.P. A Zn(II)-translocating P-type ATPase from Proteus mirabilis (1998), Biochem. Cell Biol., 76, 787-790.
[Choudhury 2001] Choudhury, R.; Srivastava, S. Mechanism of zinc resistance in Pseudomonas putida strain S4 (2001), World J. Microbiol. Biotechnol., 17, 149-153.
[Schurig-Briccio 2012] Schurig-Briccio, L.A.; Gennis, R.B. Characterization of the PIB-type ATPases present in Thermus thermophilus (2012), J. Bacteriol., 194, 4107-4113.
[Wang 2012] Wang, D.; Hosteen, O.; Fierke, C.A. ZntR-mediated transcription of zntA responds to nanomolar intracellular free zinc (2012), J. Inorg. Biochem., 111, 173-181.
[Chaoprasid 2015] Chaoprasid, P.; Nookabkaew, S.; Sukchawalit, R.; Mongkolsuk, S. Roles of Agrobacterium tumefaciens C58 ZntA and ZntB and the transcriptional regulator ZntR in controlling Cd2+/Zn2+/Co2+ resistance and the peroxide stress response (2015), Microbiology, 161, 1730-1740.
[Ravishankar 2018] Ravishankar, H.; Barth, A.; Andersson, M. Probing the activity of a recombinant Zn2+-transporting P-type ATPase (2018), Biopolymers, 109, e23087 .
[Longhin 2018] Longhin, E.; Gronberg, C.; Hu, Q.; Duelli, A.S.; Andersen, K.R.; Laursen, N.S.; Gourdon, P. Isolation and characterization of nanobodies against a zinc-transporting P-type ATPase (2018), Antibodies (Basel), 7, 39.
[Roberts 2020] Roberts, C.; Muralidharan, S.; Ni, F.; Mitra, B. Structural role of the first four transmembrane helices in ZntA, a P1B-Type ATPase from Escherichia coli (2020), Biochemistry, 59, 4488-4498.
[Schulz 2021] Schulz, V.; Schmidt-Vogler, C.; Strohmeyer, P.; Weber, S.; Kleemann, D.; Nies, D.; Herzberg, M. Behind the shield of Czc ZntR controls expression of the gene for the zinc-exporting P-type ATPase ZntA in cupriavidus metallidurans (2021), J. Bacteriol., 203, e00052-21.
[Maunders 2022] Maunders, E.A.; Ganio, K.; Hayes, A.J.; Neville, S.L.; Davies, M.R.; Strugnell, R.A.; McDevitt, C.A.; Tan, A. The role of ZntA in Klebsiella pneumoniae zinc homeostasis (2022), Microbiol. Spectr., 10, e0177321.